VCY: innate immunity interactions
Curated in InnateDB. Organism: Homo sapiens.

- APP physically associates with VCY (physical association). protein array, PMID 21832049